Organism: Verminephrobacter eiseniae (strain EF01-2)

Member: tRNA (guanine-N(7)-)-methyltransferase, gene trmB (Veis_1672), UniProt A1WIH0, EC 2.1.1.33
  guanosine(46) in tRNA + S-adenosyl-L-methionine = N(7)-methylguanosine(46) in tRNA + S-adenosyl-L-homocysteine [RHEA:42708]
  Evidence for the pathway: by sequence model

Pathway: N(7)-methylguanine-tRNA biosynthesis (trna modification) in Verminephrobacter eiseniae (strain EF01-2).
